Heme O biosynthesis in Sinorhizobium fredii (strain NBRC 101917 / NGR234)

Class: Porphyrin-containing compound metabolism

Sub-pathway: heme O from protoheme
Step 1 of 1: Protoheme IX farnesyltransferase, gene ctaB (NGR_c05250), UniProt C3MHJ3, EC 2.5.1.141
  heme b + (2E,6E)-farnesyl diphosphate + H2O = Fe(II)-heme o + diphosphate [RHEA:28070]
  Location: Cell inner membrane; Multi-pass membrane protein
  Evidence for the pathway: by sequence model
